Reaction: CMP (MNXM1103302) + Phosphatidylethanolamine (homo sapiens, C16:0, C18:2) (MNXM147590) = CDP-ethanolamine (MNXM1103456) + Diacylglycerol (homo sapiens, C16:0, C18:2) (MNXM145895)
Not balanced or not checked.
Compounds:
- CMP (MNXM1103302; chebi:60377), C9H12N3O8P, charge -2, SMILES NC1=NC(=O)N([C@@H]2O[C@H](COP(=O)([O-])[O-])[C@@H](O)[C@H]2O)C=C1
- Phosphatidylethanolamine (homo sapiens, C16:0, C18:2) (MNXM147590; biggM:pe_hs_16_0_18_2)
- CDP-ethanolamine (MNXM1103456; chebi:57876), C11H19N4O11P2, charge -1, SMILES NC1=NC(=O)N([C@@H]2O[C@H](COP(=O)([O-])OP(=O)([O-])OCC[NH3+])[C@@H](O)[C@H]2O)C=C1
- Diacylglycerol (homo sapiens, C16:0, C18:2) (MNXM145895; biggM:dag_hs_16_0_18_2)

The same reaction in each source database:
- BiGG: CMP C9H12N3O8P + H+ + Phosphatidylethanolamine (homo sapiens, C16:0, C18:2) = CDPethanolamine C11H19N4O11P2 + Diacylglycerol (homo sapiens, C16:0, C18:2)

Names: Ethanolamine phosphotransferase (C16:0,C18:2)

Source identifiers: BiGG CEPTE_16_0_18_2
MetaNetX MNXR96615
